MNXR159327: 2-lysophosphatidylcholine O-acyl transferase (18:0/18:3(9Z,12Z,15Z))

Reaction: 1-18:0-2-lysophosphatidylcholine + (9Z,12Z,15Z)-octadecatrienoyl-CoA = Phosphatidylcholine(18:0/18:3(9Z,12Z,15Z)) + CoA
Not balanced or not checked.
Compounds:
- 1-18:0-2-lysophosphatidylcholine (MNXM1091651; biggM:1agpc180)
- (9Z,12Z,15Z)-octadecatrienoyl-CoA (MNXM1104785; chebi:74034), C39H60N7O17P3S, charge -4, SMILES CC/C=C\C/C=C\C/C=C\CCCCCCCC(=O)SCCNC(=O)CCNC(=O)[C@H](O)C(C)(C)COP(=O)([O-])OP(=O)([O-])OC[C@H]1O[C@@H](N2C=NC3=C2N=CN=C3N)[C@H](O)[C@@H]1OP(=O)([O-])[O-]
- Phosphatidylcholine(18:0/18:3(9Z,12Z,15Z)) (MNXM1093753; biggM:pc180183n3)
- CoA (MNXM727276; chebi:57287), C21H32N7O16P3S, charge -4, SMILES CC(C)(COP(=O)([O-])OP(=O)([O-])OC[C@H]1O[C@@H](N2C=NC3=C2N=CN=C3N)[C@H](O)[C@@H]1OP(=O)([O-])[O-])[C@@H](O)C(=O)NCCC(=O)NCCS

The same reaction in each source database:
- BiGG LPCAT_STC_ALNA_sn2_c (2-lysophosphatidylcholine O-acyl transferase (18:0/18:3(9Z,12Z,15Z))): Coenzyme A + Phosphatidylcholine(18:0/18:3(9Z,12Z,15Z)) = Alpha-Linolenoyl-CoA + 1-18:0-2-lysophosphatidylcholine
